ERK cascade ( FGF signaling pathway )

Organism: Drosophila melanogaster
Source: INOH (Pathway Commons 12) MI0024293

References, PMID: 16326394, 17092823, 15261649

Steps in order:

(1) Phosphorylation reaction
Reaction: Dsor1 -> Dsor1_p {phosphorylated}
Location: cytosol
Catalysed by: Raf_p_act {phosphorylated at 701} [plasma membrane (extrinsic to internal side of plasma membrane)]
References, PMID: 16326394, 17092823
Leads to: step 2

(2) Phosphorylation reaction
Reaction: ERKA (rl) -> ERKA_p (rl) {2 x phosphorylated}
Location: cytosol
Catalysed by: Dsor1_p {phosphorylated}
References, PMID: 16326394, 17092823
Leads to: step 3

(3) Translocation
Reaction: ERKA_p (rl) {2 x phosphorylated} [cytosol] -> ERKA_p (rl) {2 x phosphorylated} [nucleus]
References, PMID: 16326394, 17092823
Leads to: step 4

(4) Phosphorylation reaction
Reaction: PntP2 -> PntP2_p {phosphorylated}
Location: nucleus
Catalysed by: ERKA_p (rl) {2 x phosphorylated}
References, PMID: 16326394, 17092823

Participating genes (4): Dsor1, Raf, pnt, rl